Methylated-methyl-acceptors (cpd27518) in ModelSEED biochemistry

formula CH3R, charge 0; SMILES *C

Synonyms: a methylated methyl acceptor; a methylated methyl donor

MetaCyc Methylated-methyl-acceptors

Formed in:
- H+ + Stachydrine + Demethylated-methyl-acceptors <=> monomethyl proline + Methylated-methyl-acceptors (rxn20729)
- H+ + monomethyl proline + Demethylated-methyl-acceptors <=> L-Proline + Methylated-methyl-acceptors (rxn20731)
- H+ + Caffeine + Demethylated-methyl-acceptors <=> Theophylline + Methylated-methyl-acceptors (rxn21923)
- H+ + Theophylline + Demethylated-methyl-acceptors <=> 3-Methylxanthine + Methylated-methyl-acceptors (rxn21925)
- H+ + 3-Methylxanthine + Demethylated-methyl-acceptors <=> XAN + Methylated-methyl-acceptors (rxn21927)
- H+ + O(2),1,7,9-tetramethylurate + Demethylated-methyl-acceptors <=> O(2),1,9-trimethylurate + Methylated-methyl-acceptors (rxn21934)
- H+ + Cycloartenol + Demethylated-methyl-acceptors <=> 31-norcycloartenol + Methylated-methyl-acceptors (rxn22205, EC 2.1.1.-)
- H+ + 24-dehydrolophenol + Demethylated-methyl-acceptors <=> 5alpha-Cholesta-7,24-dien-3beta-ol + Methylated-methyl-acceptors (rxn22212, EC 2.1.1.-)
- H+ + 24-Methylenecycloartanol + Demethylated-methyl-acceptors <=> Cycloeucalenol + Methylated-methyl-acceptors (rxn23887, EC 2.1.1.-)
- H+ + 24-Methylene lophenol + Demethylated-methyl-acceptors <=> Episterol + Methylated-methyl-acceptors (rxn23893, EC 2.1.1.-)
- H+ + 24-Ethylidene lophenol + Demethylated-methyl-acceptors <=> avenasterol + Methylated-methyl-acceptors (rxn23899, EC 2.1.1.-)
- S-Adenosyl-L-methionine + Demethylated-methyl-acceptors <=> S-Adenosyl-homocysteine + Methylated-methyl-acceptors (rxn24326, EC 2.1.1.-)
- H+ + Methyl sulfide + Demethylated-methyl-acceptors <=> MTTL + Methylated-methyl-acceptors (rxn59675)
Consumed in:
- K-252b + Methylated-methyl-acceptors <=> K-252a + Demethylated-methyl-acceptors (rxn21224)
- dihydrosorgoleone + Methylated-methyl-acceptors <=> H+ + 4,6-dimethoxy-2-[(8'Z,11'Z)-8',11',14'-pentadecatriene]resorcinol + Demethylated-methyl-acceptors (rxn21747, EC 2.1.1.-)
- 1,3,7-Trimethyluric acid + Methylated-methyl-acceptors <=> H+ + 1,3,7,9-tetramethylurate + Demethylated-methyl-acceptors (rxn21931)
- 4-(1-methyl-2-pyrrolidinyl)-3-oxobutanoate + Methylated-methyl-acceptors <=> 4-(1-methyl-2-pyrrolidinyl)-3-oxobutanoate methyl ester + Demethylated-methyl-acceptors (rxn25444)
- Harmalol + Methylated-methyl-acceptors <=> H+ + Harmaline + Demethylated-methyl-acceptors (rxn25499)
- harmol + Methylated-methyl-acceptors <=> H+ + Harmine + Demethylated-methyl-acceptors (rxn25502)
- 2-hydroxy-4-methylthiobutanoate + Methylated-methyl-acceptors <=> 4-dimethylsulfonio-2-hydroxybutyrate + Demethylated-methyl-acceptors (rxn25814)
- GSH + Methylated-methyl-acceptors <=> Demethylated-methyl-acceptors (rxn43791)